Organism: Homo sapiens

Ligands in cell-cell communication lists:
1. CALM1 (Calmodulin-1): listed by CellTalkDB, Guide to Pharmacology (via LIANA), LRdb, NicheNet v1, NicheNet v2, OmniPath ligrecextra, iTALK; stimulation; PMID 23456740, 1519061, 7947686, 6934518, 156362, 6893940
2. CALM2 (Calmodulin-2): listed by CellTalkDB, Guide to Pharmacology (via LIANA), LRdb, NicheNet v1, NicheNet v2, OmniPath ligrecextra, iTALK; stimulation; PMID 1737757, 1519061, 156362, 7947686, 6934518, 6893940
3. CALM3 (Calmodulin-3): listed by CellTalkDB, Guide to Pharmacology (via LIANA), LRdb, NicheNet v1, NicheNet v2, OmniPath ligrecextra, iTALK; stimulation; PMID 14597710, 1519061, 7947686, 6934518, 156362, 6893940
4. ARF1 (ADP-ribosylation factor 1): listed by NicheNet v1; predicted
5. CALR (Calreticulin): listed by NicheNet v1; predicted
6. GSTP1 (Glutathione S-transferase P): listed by NicheNet v1; predicted

Receptor: MYLK
Protein name: Myosin light chain kinase, smooth muscle